MNXR137663: 4-hydroxybutyrate CoA transferase

Reaction: butanoyl-CoA + 4-hydroxybutanoate = 4-hydroxybutanoyl-CoA + butanoate
Mass and charge balanced.
Compounds:
- butanoyl-CoA (MNXM1104300; chebi:57371), C25H38N7O17P3S, charge -4, SMILES CCCC(=O)SCCNC(=O)CCNC(=O)[C@H](O)C(C)(C)COP(=O)([O-])OP(=O)([O-])OC[C@H]1O[C@@H](N2C=NC3=C2N=CN=C3N)[C@H](O)[C@@H]1OP(=O)([O-])[O-]
- 4-hydroxybutanoate (MNXM728793; chebi:16724), C4H7O3, charge -1, SMILES O=C([O-])CCCO
- 4-hydroxybutanoyl-CoA (MNXM2334; chebi:58574), C25H38N7O18P3S, charge -4, SMILES CC(C)(COP(=O)([O-])OP(=O)([O-])OC[C@H]1O[C@@H](N2C=NC3=C2N=CN=C3N)[C@H](O)[C@@H]1OP(=O)([O-])[O-])[C@@H](O)C(=O)NCCC(=O)NCCSC(=O)CCCO
- butanoate (MNXM458; chebi:17968), C4H7O2, charge -1, SMILES CCCC(=O)[O-]

The same reaction in each source database:
- ModelSEED rxn13713 (4-hydroxybutyrate CoA transferase; HBUTCT): Butyryl-CoA + 4-Hydroxybutanoate = Butyrate + 4-Hydroxybutyryl-CoA
